Olfr702 (MGI:MGI:3030536)
Organism: Mus musculus
Type: Gene Ontology causal activity model

Annotated activities:
- Or13n4 acts causally upstream of or within G protein-coupled receptor signaling pathway [PMID 14611657]
- Or13n4 acts causally upstream of or within sensory perception of smell [PMID 14611657]
- Or13n4 has olfactory receptor activity [PMID 14611657]
Other statements:
- Or13n4 (located in membrane) [PMID 14611657]